Enzyme: flavanone 3-dioxygenase
EC 1.14.11.9
Class: Oxidoreductases > Acting on paired donors, with incorporation or reduction of molecular oxygen > With 2-oxoglutarate as one donor, and incorporation of one atom of oxygen into each donor
Systematic name: (2S)-flavan-4-one,2-oxoglutarate:oxygen oxidoreductase (3-hydroxylating)
Also called: naringenin 3-hydroxylase; flavanone 3-hydroxylase; flavanone 3beta-hydroxylase; flavanone synthase I; (2S)-flavanone 3-hydroxylase; naringenin,2-oxoglutarate:oxygen oxidoreductase (3-hydroxylating); F3H; flavanone,2-oxoglutarate:oxygen oxidoreductase (3-hydroxylating)

[Reaction]
- a (2S)-flavan-4-one + 2-oxoglutarate + O2 = a (2R,3R)-dihydroflavonol + succinate + CO2

[Reactions in KEGG]
- Naringenin + 2-Oxoglutarate + Oxygen <=> Dihydrokaempferol + Succinate + CO2 (R02444)
- Eriodictyol + 2-Oxoglutarate + Oxygen <=> Taxifolin + Succinate + CO2 (R03640)
- Pentahydroxyflavanone + 2-Oxoglutarate + Oxygen <=> Dihydromyricetin + Succinate + CO2 (R05039)
- (2S)-Flavanone + 2-Oxoglutarate + Oxygen <=> (2R,3R)-Dihydroflavonol + Succinate + CO2 (R07329)
- Pinocembrin + 2-Oxoglutarate + Oxygen <=> Pinobanksin + Succinate + CO2 (R07993)
- Liquiritigenin + 2-Oxoglutarate + Oxygen <=> Garbanzol + Succinate + CO2 (R07996)
- Butin + 2-Oxoglutarate + Oxygen <=> Fustin + Succinate + CO2 (R07997)

[Substrates]
- (2S)-flavan-4-one; 2-oxoglutarate; O2

[Products]
- (2R,3R)-dihydroflavonol; succinate; CO2

[Pathways]
- Flavonoid biosynthesis (map00941)
- Metabolic pathways (map01100)
- Biosynthesis of secondary metabolites (map01110)

[Comment]
- Requires Fe2+ and ascorbate. This plant enzyme catalyses an early step in the flavonoid biosynthesis pathway, leading to the production of flavanols and anthocyanins. Substrates include (2S)-naringenin, (2S)-eriodictyol, (2S)-dihydrotricetin and (2S)-pinocembrin. Some enzymes are bifuctional and also catalyse EC 1.14.20.6, flavonol synthase.

[Orthologs]
- naringenin 3-dioxygenase (F3H, K00475): Arabidopsis F3H

[History]
- EC 1.14.11.9 created 1983, modified 1989, modified 2004, modified 2016

[References]
- Forkmann G et al. Anthocyanin biosynthesis in flowers of Matthiola incana flavanone 3- and flavonoid 3'-hydroxylases. Z Naturforsch C: Biosci 35:691-695 (1980)
- Charrier B et al. Molecular characterization and expression of alfalfa (Medicago sativa L.) flavanone-3-hydroxylase and dihydroflavonol-4-reductase encoding genes. Plant Mol Biol 29:773-86 (1995) PMID:8541503
- Pelletier MK and Shirley BW. Analysis of flavanone 3-hydroxylase in Arabidopsis seedlings. Coordinate regulation with chalcone synthase and chalcone isomerase. Plant Physiol 111:339-45 (1996) PMID:8685272
- Wellmann F et al. Significance of C-terminal sequence elements for Petunia flavanone 3beta-hydroxylase activity. FEBS Lett 561:149-54 (2004) PMID:15013767
- Jin Z et al. Cloning and characterization of a flavanone 3-hydroxylase gene from Saussurea medusa. DNA Seq 16:121-9 (2005) PMID:16147863
- Shen G et al. Cloning and characterization of a flavanone 3-hydroxylase gene from Ginkgo biloba. Biosci Rep 26:19-29 (2006) PMID:16779664
